Type: synthetic organic

Targets:
1. histone deacetylase 1 [HDAC1] (inhibitor, inhibition; pIC50 7.5; human; PMID 27926524)
2. histone deacetylase 2 [HDAC2] (inhibitor, inhibition; pIC50 7.3; human; PMID 27926524)
3. histone deacetylase 3 [HDAC3] (inhibitor, inhibition; pIC50 7.3; human; PMID 27926524)
4. histone deacetylase 6 [HDAC6] (inhibitor, inhibition, selective; pIC50 8.6; human; PMID 27926524)
5. histone deacetylase 8 [HDAC8] (inhibitor, inhibition; pIC50 6.9; human; PMID 27926524)

Ligand: citarinostat